Reaction: Adenosine 2',5'-bisphosphate + Ferredoxin-NADP+ reductase <-> Enzyme-ligand complex (SABIO-RK)